Ligand: abatacept
Type: peptide, approved drug

Targets:
1. CD80 [CD80] (fusion protein, inhibition, selective; pKd 7.9; human; PMID 23899231, 1714933)
2. CD86 [CD86] (fusion protein, inhibition, selective; pKd 7.9; human; PMID 23899231, 1714933)